hesperitin-7-O-beta-D-glucoside (cpd24706) in ModelSEED biochemistry

formula C22H24O11, charge 0, mass 464.0; SMILES COc1ccc([C@@H]2CC(=O)c3c(O)cc(O[C@@H]4O[C@H](CO)[C@@H](O)[C@H](O)[C@H]4O)cc3O2)cc1O; InChIKey ADSYMQORONDIDD-ZJHVPRRPSA-N

MetaCyc CPD-7073

Formed in:
- Hesperetin + UDP-GLUCOSE => UDP + H+ + hesperitin-7-O-beta-D-glucoside (rxn24425, EC 2.4.1.185)
- UDP-glucose + Hesperetin => UDP + H+ + hesperitin-7-O-beta-D-glucoside (rxn37292, EC 2.4.1.185)
- H2O + Ciratin <=> beta-L-Rhamnose + hesperitin-7-O-beta-D-glucoside (rxn46354)
Consumed in:
- UDP-L-rhamnose + hesperitin-7-O-beta-D-glucoside <=> UDP + H+ + Ciratin (rxn24427, EC 2.4.1.236)
- UDP-L-rhamnose + hesperitin-7-O-beta-D-glucoside <=> UDP + H+ + Neohesperidin (rxn24428, EC 2.4.1.-)